EC 3.3.2.10: soluble epoxide hydrolase (BRENDA) (part 6 of 26)

Inhibitors (-) (continued):
- phytochemical constituents from Scutellaria baicalensis in soluble epoxide hydrolase inhibition: kinetics and interaction mechanism merged with simulations, overview. Extracts of Scutellaria baicalensis are separated, resulting in the isolation of thirty compounds, including six lignins, sixteen flavones, and five amides. Their structures are determined on the basis of 1H and 13C NMR and MS spectra. Molecular docking studies and inhibition mechanisms of (2E,4E)-5-(2H-1,3-benzodioxol-5-yl)-N-(2-methylpropyl)penta-2,4-dienamide, (2E)-5-(2H-1,3-benzodioxol-5-yl)-N-(2-methylpropyl)pent-2-enamide, and (2E,6E)-7-(2H-1,3-benzodioxol-5-yl)-N-(2-methylpropyl)hepta-2,6-dienamide against sEH; Homo sapiens [Liu 2019]
- poor or no inhibition by tartaric acid, sodium fluoride, and sodium molybdate; Homo sapiens [Newman 2003]
- pulmonary sEH protein expression and activity are impaired in monocrotaline-treated rats; Rattus norvegicus [Revermann 2009]
- quantitative structure-activity relationship, QSAR, and classification in a five-discriptor model of enzyme inhibition by 348 urea-like compounds, IC50 ranging from 60 nM to 0.5 mM, overview; Mus musculus [McElroy 2003]
- sEH inhibition has antihypertensive and antiinflammatory actions, presumably due to the increased bioavailability of endogenous EETs and other epoxylipids, and several potent sEH inhibitors are developed and tested in animal models of cardiovascular disease including hypertension, cardiac hypertrophy, and ischemia/reperfusion injury; Homo sapiens [Qiu 2011]
- sEH inhibition is abolished by STAT3 siRNA; Mus musculus [Merkel 2010]
- sEH inhibitors are 1,3-disubstituted ureas, amides and carbamates that have IC50-values in the low nanomolar range. They only block the hydrolase activity of the enzyme without affecting the phosphatase domain; Mammalia [Revermann 2010b]
- sEH inhibitors are developed to enhance the cardiovascular actions of epoxyeicosatrienoic acids, treatment potentials, cardiovascular therapeutic effects, antihypertensive effects, kidney-protective properties, cardiac-protective properties, and protection against ischaemic stroke and vascular disease of sEH inhibitors, overview; Homo sapiens [Imig 2009]
- sterical differences play a role in inhibitory potency; Mus musculus [Dietze 1993b]
- structural analysis of enzyme-inhibitor interactions, molecular interaction calculations, active site binding analysis, molecular docking, overview; Homo sapiens [Gurung 2018]
- synthesis and properties of 1-(R-adamant-1-yl)-3-(1-propionylpiperidin-4-yl)ureas and 4-({4-[3-(R-adamant-1-yl)ureido]cyclohexyl}oxy)benzoic acids, efficient target-oriented human soluble epoxide hydrolase inhibitors, overview. Determination of solubilities in water, lipophilicity coefficients, and melting points; Homo sapiens [Butov 2017a]
- synthesis and properties of symmetrical N,N-bis(R-adamantan-1-yl)ureas as target-oriented soluble epoxide hydrolase (sEH) inhibitors, structure is confirmed by 1H NMR and mass spectra and elemental analyses; Homo sapiens [Butov 2017b]
- synthesis and structure-based optimization of arylamides sEH inhibitors based on the solid-state costructure of N-(3,3-diphenyl-propyl)-nicotinamide, overview. Assessment of inhibitor stability in liver microsomes, overview; Homo sapiens, Rattus norvegicus [Eldrup 2009]
- the EET antagonist, 14,15-EEZE at 10 mM attenuates the increase in pulmonary artery pressure in the absence of the sEH inhibitor and completely prevents the increased constriction induced by 1-adamantyl-3-cyclohexylurea. Prolonged sEH inhibition results in significantly elevated serum levels of 5,6-, 8,9-, 11,12-, and 14,15-epoxyeicosatrienoic acids/dihydroxyeicosatrienoic acids but fails to affect the ratio of the right/left ventricle and septum; Mus musculus [Keserue 2010]
- the herb extract prepared from Sophora flavescens root afford the strongest inhibition of sEH with an IC50 of 0.00207 mg/ml, this is followed by other three extracts derived from the rhizome of Glycyrrhiza uralensis (IC50 0.0071 mg/ml), the root of Bupleurum chinense (IC50 0.00956 mg/ml), and the whole weed of Swertia pseudochinensis (IC50 0.01131 mg/ml); Homo sapiens [Shi 2008]
- treatment with sEH inhibitors reduces blood pressure in several animal models of hypertension; Mus musculus, Rattus norvegicus [Wang 2010]
- (1R,2R)-1,2-epoxy-1-phenyl-1-propane (weak inhibition, IC50 is 1.1 mM); Mus musculus [Dietze 1991]
- (1R,2R,4R,5S,6R,7S)-4-[(benzyloxy)methyl]-3,8-dioxatricyclo[5.1.0.02,4]octane-5,6-diyl diacetate (5.87% inhibition); Homo sapiens [Liu 2019]
- (1R,3S)-N-(4-cyano-2-(trifluoromethyl)benzyl)-3-((4-methyl-6-(methylamino)-1,3,5-triazin-2-yl)amino)cyclohexanecarboxamide (GSK2256294); Homo sapiens [Abis 2019]
- (1S,2S)-1,2-epoxy-1-phenyl-1-propane (weak inhibition, IC50 is 2.4 mM, preincubation of enzyme with inhibitor does not influence the inhibitory effect); Mus musculus [Dietze 1991]
- (1S,3R)-N-[[4-cyano-2-(trifluoromethyl)phenyl]methyl]-3-[[4-methyl-6-(methylamino)-1,3,5-triazin-2-yl]amino]cyclohexane-1-carboxamide (GSK2256294); Homo sapiens [Amano 2015]
- (1S,6S,9R)-1-(4-hydroxy-3-methoxyphenyl)-6-methoxy-9-methyl-4-(prop-2-en-1-yl)-7-oxabicyclo[4.2.1]non-4-ene-3,8-dione (75.56% inhibition); Homo sapiens [Liu 2019]
- (1Z)-1-[(4aS,8aR)-2-(3-[[(2S)-2-(5-methylfuran-2-yl)-2-(pyrrolidin-1-yl)ethyl]carbamoyl]phenyl)-4-oxooctahydrophthalazin-1(2H)-ylidene]dioxidan-1-ium; Homo sapiens [Gurung 2018]
- (2E)-4-[(2-methylpropyl)amino]-4-oxobut-2-enoic acid (25.86% inhibition); Homo sapiens [Liu 2019]
- (2E)-5-(2H-1,3-benzodioxol-5-yl)-N-(2-methylpropyl)pent-2-enamide (93.12% inhibition, uncompetitive inhibition); Homo sapiens [Liu 2019]
- (2E,4E)-5-(2H-1,3-benzodioxol-5-yl)-N-(2-methylpropyl)penta-2,4-dienamide (86.54% inhibition, uncompetitive inhibition); Homo sapiens [Liu 2019]
- (2E,4E)-N-(2-methylpropyl)deca-2,4-dienamide (52.12% inhibition); Homo sapiens [Liu 2019]
- (2E,6E)-7-(2H-1,3-benzodioxol-5-yl)-N-(2-methylpropyl)hepta-2,6-dienamide (88.58% inhibition, uncompetitive inhibition); Homo sapiens [Liu 2019]
- (2R,3R)-1-acetoxy-2,3-epoxy-3-(4-nitrophenyl)propane (IC50 is 0.069 mM); Mus musculus [Dietze 1991]
- (2R,3R)-1-benzyloxy-2,3-epoxy-3-(4-nitrophenyl)propane (IC50 is 0.024 mM); Mus musculus [Dietze 1991]
- (2R,3R)-1-ethoxy-2,3-epoxy-3-(4-nitrophenyl)propane (IC50 is 0.069 mM); Mus musculus [Dietze 1991]
- (2R,3R)-2,3-epoxy-3-(4-nitrophenyl)glycidol (IC50 is 1.2 mM, the S-enantiomer is a 750fold better inhibitor compared to the R-isomer); Mus musculus [Dietze 1991]
- (2R,3R)-2-(2,6-dihydroxyphenyl)-3,5,7-trihydroxy-2,3-dihydro-4H-1-benzopyran-4-one (15.47% inhibition); Homo sapiens [Liu 2019]
- (2R,3R)-3-(4-bromophenyl)glycidol (preincubation of enzyme with inhibitor increases the inhibitory effect); Mus musculus [Dietze 1991]
- (2R,3R)-3-(4-nitrophenyl)glycidol; Mus musculus [Dietze 1991]
- (2R,3R,3aS)-2-(4-hydroperoxy-3-methoxyphenyl)-3a-methoxy-3-methyl-5-(prop-2-en-1-yl)-3,3a-dihydro-1-benzofuran-6(2H)-one (86.57% inhibition); Homo sapiens [Liu 2019]
- (2R,3R,4S,5S)-2,5-bis(3,4-dimethoxyphenyl)-3,4-dimethyloxolane (15.21% inhibition); Homo sapiens [Liu 2019]
- (2R,3S,4S,5S)-2,5-bis(3,4-dimethoxyphenyl)-3,4-dimethyloxolane (7.12% inhibition); Homo sapiens [Liu 2019]
- (2S)-5,7-dihydroxy-6-methoxy-2-phenyl-2,3-dihydro-4H-1-benzopyran-4-one (68.98% inhibition); Homo sapiens [Liu 2019]
- (2S,3R,3aR)-2-(4-hydroperoxy-3-methoxyphenyl)-3a-methoxy-3-methyl-5-(prop-2-en-1-yl)-3,3a-dihydro-1-benzofuran-6(2H)-one (76.89% inhibition); Homo sapiens [Liu 2019]
- (2S,3S)-1-acetoxy-2,3-epoxy-3-(4-nitrophenyl)propane (IC50 is 0.012 mM, preincubation of enzyme with inhibitor decreases the inhibitory effect); Mus musculus [Dietze 1991]
- (2S,3S)-1-benzyloxy-2,3-epoxy-3-(4-nitrophenyl)propane (IC50 is 0.039 mM); Mus musculus [Dietze 1991]
- (2S,3S)-1-ethoxy-2,3-epoxy-3-(4-nitrophenyl)propane (IC50 is 0.012 mM, preincubation of enzyme with inhibitor decreases the inhibitory effect); Mus musculus [Dietze 1991]
- (2S,3S)-2,3-epoxy-3-(4-nitrophenyl)glycidol (IC50 is 0.0016 mM, the S-enantiomer is a 750fold better inhibitor compared to the R-isomer); Mus musculus [Dietze 1991]
- (2S,3S)-3-(4-bromophenyl)glycidol; Mus musculus [Dietze 1991]
- (2S,3S)-3-(4-nitrophenyl)glycidol (preincubation of enzyme with inhibitor increases the inhibitory effect); Mus musculus [Dietze 1991]
- (3-[4-(allyloxy)phenyl]oxiran-2-yl)(phenyl)methanone (IC50 is 0.00029 mM); Homo sapiens [Morisseau 1998]
- (3-[4-(allyloxy)phenyl]oxiran-2-yl)(phenyl)methanone (IC50 is 0.0021 mM); Mus musculus [Morisseau 1998]
- (3-[4-(benzyloxy)phenyl]oxiran-2-yl)(phenyl)methanone (IC50 is 0.00023 mM); Homo sapiens [Morisseau 1998]
- (3-[4-(benzyloxy)phenyl]oxiran-2-yl)(phenyl)methanone (IC50 is 0.00028 mM); Mus musculus [Morisseau 1998]
- (3R)-N-[(1s,2R,3S)-2,3-diphenylcyclopropyl]-3-[(4-fluorobenzene-1-sulfonyl)amino]piperidine-1-carboxamide; Homo sapiens, Rattus norvegicus [Takai 2015]
- (3R)-N-[(1s,2R,3S)-2,3-diphenylcyclopropyl]-3-[(methanesulfonyl)amino]piperidine-1-carboxamide; Homo sapiens, Rattus norvegicus [Takai 2015]
- (4-bromo-3-cyclopropyl-1H-pyrazol-1-yl)acetic acid; Homo sapiens [Amano 2015]
- (4-bromophenyl)(3-phenyloxiran-2-yl)methanone (IC50 is 0.00022 mM); Homo sapiens [Morisseau 1998]
- (4-bromophenyl)(3-phenyloxiran-2-yl)methanone (IC50 is 0.0006 mM); Mus musculus [Morisseau 1998]
- (4-bromophenyl)[3-(2-naphthyl)oxiran-2-yl]methanone (IC50 is 0.00014 mM); Mus musculus [Morisseau 1998]
- (4-bromophenyl)[3-(2-naphthyl)oxiran-2-yl]methanone (IC50 is 0.00018 mM); Homo sapiens [Morisseau 1998]
- (4-fluorophenyl)(3-phenyloxiran-2-yl)methanone (IC50 is 0.00039 mM); Homo sapiens [Morisseau 1998]
- (4-fluorophenyl)(3-phenyloxiran-2-yl)methanone (IC50 is 0.0018 mM); Mus musculus [Morisseau 1998]
- (4-iodophenyl)(3-phenyloxiran-2-yl)methanone (IC50 is 0.00042 mM); Homo sapiens [Morisseau 1998]
- (4-iodophenyl)(3-phenyloxiran-2-yl)methanone (IC50 is 0.0014 mM); Mus musculus [Morisseau 1998]
- (4-methoxyphenyl)(3-phenyloxiran-2-yl)methanone (IC50 is 0.00020 mM); Homo sapiens [Morisseau 1998]
- (4-methoxyphenyl)(3-phenyloxiran-2-yl)methanone (IC50 is 0.00032 mM); Mus musculus [Morisseau 1998]
- (4-methylphenyl)(3-phenyloxiran-2-yl)methanone (IC50 is 0.00023 mM); Homo sapiens [Morisseau 1998]
- (4-methylphenyl)(3-phenyloxiran-2-yl)methanone (IC50 is 0.0017 mM); Mus musculus [Morisseau 1998]
- (4-methylphenyl)[3-(2-naphthyl)oxiran-2-yl]methanol (IC50 is 0.00009 mM); Mus musculus [Morisseau 1998]
- (4-methylphenyl)[3-(2-naphthyl)oxiran-2-yl]methanol (IC50 is 0.00015 mM); Homo sapiens [Morisseau 1998]
- (4-methylphenyl)[3-(2-naphthyl)oxiran-2-yl]methanone (IC50 is 0.00010 mM); Mus musculus [Morisseau 1998]
- (4-methylphenyl)[3-(2-naphthyl)oxiran-2-yl]methanone (IC50 is 0.00019 mM); Homo sapiens [Morisseau 1998]
- (4-nitrophenyl)(3-phenyloxiran-2-yl)methanone (IC50 is 0.00025 mM); Homo sapiens [Morisseau 1998]
- (4-nitrophenyl)(3-phenyloxiran-2-yl)methanone (IC50 is 0.0015 mM); Mus musculus [Morisseau 1998]
- (4Z)-9-[(pentylcarbamoyl)amino]non-4-enoic acid; Bos taurus, Homo sapiens [Falck 2009]
- (5Z)-13-[(pentylcarbamoyl)amino]tridec-5-enoic acid; Bos taurus, Homo sapiens [Falck 2009]
- (8E)-13-[(pentylcarbamoyl)amino]tridec-8-enoic acid; Bos taurus, Homo sapiens [Falck 2009]
- (8Z)-12-[(hexylcarbamoyl)amino]dodec-8-enoic acid; Bos taurus, Homo sapiens [Falck 2009]
- (8Z)-12-[[(pentylcarbamoyl)amino]oxy]dodec-8-enoic acid; Bos taurus, Homo sapiens [Falck 2009]
- (8Z)-13-(4-pentyl-1H-1,2,3-triazol-1-yl)tridec-8-enoic acid; Bos taurus, Homo sapiens [Falck 2009]
- (8Z)-13-(5-pentyl-4,5-dihydro-1,3-oxazol-2-yl)tridec-8-enoic acid; Bos taurus, Homo sapiens [Falck 2009]
- (8Z)-13-(5-pentylfuran-2-yl)tridec-8-enoic acid; Bos taurus, Homo sapiens [Falck 2009]
- (8Z)-13-(heptanoylamino)tridec-8-enoic acid; Bos taurus, Homo sapiens [Falck 2009]
- (8Z)-13-[(pentylcarbamothioyl)amino]tridec-8-enoic acid; Bos taurus, Homo sapiens [Falck 2009]
- (8Z)-13-[(pentylcarbamoyl)amino]tridec-8-enoic acid; Bos taurus, Homo sapiens [Falck 2009]
- (8Z)-13-[(pentylcarbamoyl)oxy]tridec-8-enoic acid; Bos taurus, Homo sapiens [Falck 2009]
- (8Z)-13-[[(butylamino)(oxo)acetyl]amino]tridec-8-enoic acid; Bos taurus, Homo sapiens [Falck 2009]
- (8Z)-13-[[(pentyloxy)carbonyl]amino]tridec-8-enoic acid; Bos taurus, Homo sapiens [Falck 2009]
- (8Z)-13-[[[butyl(methyl)amino](oxo)acetyl](methyl)amino]tridec-8-enoic acid; Bos taurus, Homo sapiens [Falck 2009]
- (8Z)-13-[[methyl(pentyl)carbamoyl]amino]tridec-8-enoic acid; Bos taurus, Homo sapiens [Falck 2009]
- (8Z)-13-[heptanoyl(methyl)amino]tridec-8-enoic acid; Bos taurus, Homo sapiens [Falck 2009]
- (8Z)-13-[heptanoyl(propan-2-yl)amino]tridec-8-enoic acid; Bos taurus, Homo sapiens [Falck 2009]
- (8Z)-13-[methyl(pentylcarbamoyl)amino]tridec-8-enoic acid; Bos taurus, Homo sapiens [Falck 2009]
- (8Z)-13-[methyl[methyl(pentyl)carbamoyl]amino]tridec-8-enoic acid; Bos taurus, Homo sapiens [Falck 2009]
- (8Z)-14-(hexylamino)-14-oxotetradec-8-enoic acid; Bos taurus, Homo sapiens [Falck 2009]
- (8Z)-14-[(butylcarbamoyl)amino]tetradec-8-enoic acid; Bos taurus, Homo sapiens [Falck 2009]
- (8Z)-14-[hexyl(methyl)amino]-14-oxotetradec-8-enoic acid; Bos taurus, Homo sapiens [Falck 2009]
- (8Z,11Z)-16-[(ethylcarbamoyl)amino]hexadeca-8,11-dienoic acid; Bos taurus, Homo sapiens [Falck 2009]
- (E)-4-[N-((2-trifluoromethyl)benzyl)benzamide]-alpha-ethylcinnamic acid; Homo sapiens [Bloecher 2016]
- (E)-[3-(2-naphthyl)oxiran-2-yl](phenyl)methanone oxime (IC50 is 0.035 mM); Homo sapiens [Morisseau 1998]
- (E)-[3-(2-naphthyl)oxiran-2-yl](phenyl)methanone oxime (IC50 is 0.042 mM); Mus musculus [Morisseau 1998]
- (E)-N-methoxy-N-methyl 3-[4-(N-((2-trifluoromethyl)benzyl)-benzamide)]but-2-enamide; Homo sapiens [Bloecher 2016]
- (E)-phenyl(3-phenyloxiran-2-yl)methanone oxime (IC50 is 0.00029 mM); Homo sapiens [Morisseau 1998]
- (E)-phenyl(3-phenyloxiran-2-yl)methanone oxime (IC50 is 0.0035 mM); Mus musculus [Morisseau 1998]
- (R)-1-((3,5-difluoropyridin-2-yl)methyl)-2-methyl-N-(1-phenylpropyl)-1H-benzo[d]imidazole-5-carboxamide (GSK1997132B); Homo sapiens [Bloecher 2016]
- (R)-4-cyano-N-[3-(4-fluorophenyl)-3-(4-methanesulfonyl-phenyl)-propyl]-benzamide; Homo sapiens, Rattus norvegicus [Eldrup 2009]
- (R)-N-[3-(4-fluorophenyl)-3-(4-methanesulfonyl-phenyl)-propyl]-6-hydroxy-nicotinamide; Homo sapiens, Rattus norvegicus [Eldrup 2009]
- (S)-4-cyano-N-[3-(4-fluorophenyl)-3-(4-methanesulfonyl-phenyl)-propyl]-benzamide; Homo sapiens, Rattus norvegicus [Eldrup 2009]
- (S)-N-[3-(4-fluorophenyl)-3-(4-methanesulfonyl-phenyl)-propyl]-6-hydroxy-nicotinamide; Homo sapiens, Rattus norvegicus [Eldrup 2009]
- 1,1'-(benzene-1,3-diyldicarbonyl)bis[N-(2,4-dichlorobenzyl)piperidine-4-carboxamide] (55% inhibition at 200 nM); Homo sapiens [Xie 2009]
- 1,1'-(benzene-1,3-diyldisulfonyl)bis[N-(2,4-dichlorobenzyl)piperidine-4-carboxamide] (45% inhibition at 200 nM); Homo sapiens [Xie 2009]
- 1,1,1-Trichloropropene 2,3-oxide; Homo sapiens, Macaca mulatta, Mus musculus, Oryctolagus cuniculus, Rattus norvegicus [Wixtrom 1985]
- 1,2-(ethylene)bis[[(adamant-1-yl)methyl]urea]; Homo sapiens [Burmistrov 2014]
- 1,3-dicyclohexyl urea; Homo sapiens [Wolf 2006]
- 1,3-dicyclohexyl urea (0.1 mM, complete inhibition of epoxide hydrolase activity, no inhibition of phosphatase activity; complete inhibition at 0.1 mM); Homo sapiens [Newman 2003]
- 1,3-disubstituted amides (potent and stable inhibition, Ki in the nanomolar range, mechanism); Homo sapiens, Mus musculus, Rattus norvegicus [Morisseau 2005]
- 1,3-disubstituted carbamate derivatives (potent and stable inhibition, Ki in the nanomolar range, mechanism); Homo sapiens, Mus musculus, Rattus norvegicus [Morisseau 2005]
- 1,3-disubstituted urea derivatives (potent and stable inhibition, Ki in the nanomolar range, mechanism); Homo sapiens, Mus musculus, Rattus norvegicus [Morisseau 2005]
- 1,4-(phenylene)bis[(adamant-2-yl)urea]; Homo sapiens [Burmistrov 2014]
- 1,4-(phenylene)bis[[(adamant-1-yl)ethyl-1]urea]; Homo sapiens [Burmistrov 2014]
- 1,4-(phenylene)bis[[(adamant-1-yl)methyl]urea]; Homo sapiens [Burmistrov 2014]
- 1,4-(tetramethylene)bis[(adamant-1-yl)methyl]urea; Homo sapiens [Burmistrov 2014]
- 1,4-(tetramethylene)bis[(adamant-1-yl)urea]; Homo sapiens [Burmistrov 2014]
- 1,4-(tetramethylene)bis[[(adamant-1-yl)ethyl-1]urea]; Homo sapiens [Burmistrov 2014]
- 1,4-(tetramethylene)bis[[(adamant-1-yl)sec-butyl-1]urea]; Homo sapiens [Burmistrov 2014]
- 1,4-(tetramthylene)bis[(adamant-2-yl)urea]; Homo sapiens [Burmistrov 2014]
- 1,6-(hexamethylene)bis[[(adamant-1-yl)methyl]urea]; Homo sapiens [Burmistrov 2014]
- 1,8-(octamethylene)bis[(adamant-1-yl)urea]; Homo sapiens [Burmistrov 2014]
- 1,8-(octamethylene)bis[(adamant-1-ylethyl)urea] (potent inhibitor); Homo sapiens [Burmistrov 2014]
- 1,8-(octamethylene)bis[(adamant-2-yl)urea]; Homo sapiens [Burmistrov 2014]
- 1,8-(octamethylene)bis[[(adamant-1-yl)ethyl-1]urea]; Homo sapiens [Burmistrov 2014]
- 1,8-(octamethylene)bis[[(adamant-1-yl)methyl]urea]; Homo sapiens [Burmistrov 2014]
- 1,8-(octamethylene)bis[[(adamant-1-yl)sec-butyl-1]urea]; Homo sapiens [Burmistrov 2014]
- 1-(1-acetylpiperidin-4-yl)-3-[4-(trifluoromethoxy)phenyl]urea; Canis lupus familiaris, Homo sapiens [Tsai 2010]
- 1-(1-acetylpiperidin-4-yl)-3-[4-(trifluoromethyl)phenyl]urea; Mus musculus, Homo sapiens, Rattus norvegicus [Marino 2009, Lee 2014]
- 1-(1-acetylpiperidin-4-yl)-3-adamantan-1-yl-urea (AR9281); Homo sapiens [Abis 2019]
- 1-(1-acetylpiperidin-4-yl)-3-cycloheptylurea; Rattus norvegicus, Canis lupus familiaris, Homo sapiens [Eldrup 2010, Tsai 2010]
- 1-(1-acetylpiperidin-4-yl)-3-tricyclo[3.3.1.13,7]dec-1-ylurea; Mus musculus, Canis lupus familiaris, Homo sapiens [Marino 2009, Tsai 2010]
- 1-(1-acetypiperidin-4-yl)-3-adamantanylurea; Homo sapiens, Rattus norvegicus [Lee 2014]
- 1-(1-acetypiperidin-4-yl)-3-adamantanylurea (APAU, a tight binding inhibitor of enzyme sEH); Homo sapiens, Mus musculus, Rattus norvegicus [Liu 2015]
- 1-(1-adamantyl)-3-(1-propionyl-piperidin-4-yl)urea; Homo sapiens [Butov 2017a]
- 1-(1-butanoylpiperidin-4-yl)-3-[4-(trifluoromethyl)phenyl]urea; Homo sapiens, Rattus norvegicus [Lee 2014]
- 1-(1-cyclopropylethyl)-3-phenylurea; Homo sapiens [Amano 2014]
- 1-(1-isobutyrylpiperidin-4-yl)-3-(4-(3-(trifluoromethyl)-3H-diazirin-3-yl)phenyl)urea (binding structure at the enzyme's active site, docking analysis and molecular dynamics simulations using the PDB ID 4JNC structure as template); Homo sapiens [Lee 2017]
- 1-(1-methanesulfonyl-piperidin-4-yl)-3-(4-trifluoromethoxy-phenyl)-urea; Homo sapiens [Shen 2009c]
- 1-(1-methanesulfonyl-piperidin-4-yl)-3-(4-trifluoromethoxy-phenyl)-urea (0.001 mM markedly inhibits the basal and angiotensin II-induced sEH activity); Mus musculus, Rattus norvegicus [Ai 2009]
- 1-(1-methanesulfonyl-piperidin-4-yl)-3-(4-trifluoromethoxy-phenyl)-urea (i.e. TUPS); Homo sapiens, Mus musculus [Qiu 2011]
- 1-(1-methylsulfonyl-piperidin-4-yl)-3-(4-trifluoromethoxy-phenyl)-urea (potent inhibitor of sEH); Homo sapiens, Mus musculus [EnayetAllah 2008]
- 1-(1-methylsulfonyl-piperidin-4-yl)-3-(4-trifluoromethoxyphenyl)-urea; Homo sapiens, Rattus norvegicus [Lee 2014]
- 1-(1-nicotinoylpiperidin-4-yl)-3-(4-(trifluoromethoxy) phenyl) urea (i.e. AR9276); Rattus norvegicus [Wang 2010]
- 1-(1-nicotinoylpiperidin-4-yl)-3-(4-(trifluoromethoxy) phenyl) urea (i.e. AR9276, reduces atherosclerotic lesions in the aorta and carotid artery and attenuates abdominal aortic aneurysm formation in apolipoprotein E-deficient mice); Mus musculus [Wang 2010]
- 1-(1-nicotinoylpiperidin-4-yl)-3-(4-(trifluoromethoxy)phenyl)-urea; Homo sapiens [Shen 2009c]
- 1-(1-nicotinoylpiperidin-4-yl)-3-(4-(trifluoromethoxy)phenyl)-urea (i.e. AR9276); Homo sapiens, Mus musculus [Qiu 2011]
- 1-(1-propanoylpiperidin-4-yl)-3-[4-(trifluoromethyl)phenyl]urea; Homo sapiens, Rattus norvegicus [Lee 2014]
- 1-(2-((3-((3s,5s,7s)-adamantan-1-yl)ureido)methyl)benzyl)-1H-pyrrole-2-carboxylic acid; Homo sapiens [la Buscato 2012]
- 1-(2-hydroxyphenyl)-3-tricyclo[3.3.1.13,7]dec-1-ylurea; Homo sapiens [Nishi 2010]
- 1-(3,4-dichlorophenyl)-3-(4-phenoxyphenyl)urea; Homo sapiens [Liu 2009b]
- 1-(3,4-dihydro-1'H-spiro[chromene-2,4'-piperidin]-1'-yl)-3-phenylpropan-1-one; Homo sapiens, Rattus norvegicus [Shen 2009a]
- 1-(3,5-dimethyladamant-1-yl)-3-(1-propionylpiperidin-4-yl)urea; Homo sapiens [Butov 2017a]
- 1-(3-((3-((3s,5s,7s)-adamantan-1-yl)ureido)methyl)benzyl)-1H-pyrrole-2-carboxylic acid; Homo sapiens [la Buscato 2012]
- 1-(3-(5-(hydroxyureido)methyl-2-methoxyphenoxy)propyl)-3-[4-(trifluoromethoxy)phenyl]urea (i.e. KM55, a dual inhibitor of 5-lipoxygenase (5-LO) and soluble epoxide hydrolase (sEH), synthesis and evaluation, overview. Applied to leukocytes, it strongly inhibits the lipopolysaccharide (LPS)-induced adhesion of the leukocytes to endothelial cells. KM55 is a designed multi-target ligand which inhibits the enzymatic activity of 5-LO and sEH); Homo sapiens [Meirer 2016]
- 1-(3-[[3-(morpholin-4-yl)propyl]sulfonyl]phenyl)-3-[4-(trifluoromethyl)phenyl]urea; Mus musculus [Marino 2009]
- 1-(3-ethyladamant-1-yl)-3-(1-propionylpiperidin-4-yl)urea; Homo sapiens [Butov 2017a]
- 1-(3-ethyladamant-1-ylmethyl)-3-(1-propionylpiperidin-4-yl)urea; Homo sapiens [Butov 2017a]
- 1-(3-hydroxypropyl)-3-tricyclo[3.3.1.13,7]dec-1-ylurea; Homo sapiens [Nishi 2010]
- 1-(4-((3-((3s,5s,7s)-adamantan-1-yl)ureido)methyl)benzyl)-1H-pyrrole-2-carboxylic acid; Homo sapiens [la Buscato 2012]
- 1-(4-(N1-methyl-N2-methyl-N2-(methyloxy)oxalamido)-benzyl)-3-adamantylurea; Homo sapiens [Kim 2014]
- 1-(4-(N2-(tetrahydro-2H-pyran-2-yloxy)oxalamido)benzyl)-3-adamantylurea; Homo sapiens [Kim 2014]
- 1-(4-(N2-methyl-N2-(methyloxy)oxalamido)benzyl)-3-adamantylurea; Homo sapiens [Kim 2014]
- 1-(4-(N2-methyloxyoxalamido)benzyl)-3-adamantylurea; Homo sapiens [Kim 2014]
- 1-(4-(N2-tert-butyloxyoxalamido)benzyl)-3-adamantylurea; Homo sapiens [Kim 2014]
- 1-(4-[[4-(2-methoxyethyl)piperazin-1-yl]carbonyl]phenyl)-3-[4-(trifluoromethyl)phenyl]urea; Mus musculus [Marino 2009]
- 1-(4-acetylphenyl)-N-(5-chloro-1,3-benzoxazol-2-yl)piperidine-4-carboxamide (IC50 value in COS-7 cell assay 4.7 nM, 45% remiaining stability in human microsomes); Homo sapiens [Xing 2011]
- 1-(4-acetylphenyl)-N-(5-methyl-1,3-benzoxazol-2-yl)piperidine-4-carboxamide (IC50 value in COS-7 cell assay 5.8 nM, 53% remiaining stability in human microsomes); Homo sapiens [Xing 2011]
- 1-(4-chlorophenyl)-3-(3,4-dichlorophenyl)urea; Canis lupus familiaris, Homo sapiens [Tsai 2010]
- 1-(4-chlorophenyl)-3-[4-[4-(morpholin-4-yl)benzoyl]cyclohex-2-yn-1-yl]urea; Mus musculus [Marino 2009]
- 1-(4-tert-butylphenyl)-3-[1-(2-methylbutanoyl)piperidin-4-yl]urea; Homo sapiens, Rattus norvegicus [Lee 2014]
- 1-(4-trifluoro-methoxy-phenyl)-3-(1-propionylpiperidin-4-yl)urea (TPPU, a tight binding inhibitor of enzyme sEH); Homo sapiens, Mus musculus, Rattus norvegicus [Liu 2015]
- 1-(5-hydroxypentyl)-3-tricyclo[3.3.1.13,7]dec-1-ylurea; Homo sapiens [Nishi 2010]
- 1-(adamant-1-ylmethyl)-3-(1-propionylpiperidin-4-yl)urea; Homo sapiens [Butov 2017a]
- 1-(adamantan-1-yl)-3-(1-propionylpiperidin-4-yl)urea; Homo sapiens, Mus musculus, Rattus norvegicus [Burmistrov 2018]
- 1-(cis-4-ethylcyclohexyl)-3-[1-(2-methylbutanoyl)piperidin-4-yl]urea; Homo sapiens, Rattus norvegicus [Lee 2014]
- 1-(cis-4-methoxycyclohexyl)-3-tricyclo[3.3.1.13,7]dec-1-ylurea; Mus musculus [Marino 2009]
- 1-(cyclohexylsulfonyl)-N-(2,4-dichlorobenzyl)piperidine-4-carboxamide (27% inhibition at 200 nM); Homo sapiens [Xie 2009]
- 1-(trifluoromethoxyphenyl-3-(1-methylsulfonyl)piperidin-4-yl)urea; Homo sapiens [Liu 2009b]
- 1-[(1-chloroisoquinolin-5-yl)sulfonyl]-N-(2,4-dichlorobenzyl)piperidine-4-carboxamide (30% inhibition at 200 nM); Homo sapiens [Xie 2009]
- 1-[(2,4-dichlorobenzyl)carbamoyl]piperidine-4-carboxylic acid; Rattus norvegicus [Eldrup 2010]
- 1-[(2,4-dimethylphenyl)sulfonyl]-N-(1,2,3,4-tetrahydronaphthalen-1-yl)piperidine-4-carboxamide; Homo sapiens [Pecic 2013]
- 1-[(2,4-dimethylphenyl)sulfonyl]-N-(2-fluorophenyl)piperidine-4-carboxamide; Homo sapiens [Pecic 2013]
- 1-[(2,4-dimethylphenyl)sulfonyl]-N-(2-hydroxyphenyl)piperidine-4-carboxamide; Homo sapiens [Pecic 2013]
- 1-[(2,4-dimethylphenyl)sulfonyl]-N-(2-methylphenyl)piperidine-4-carboxamide; Homo sapiens [Pecic 2013]
- 1-[(2,4-dimethylphenyl)sulfonyl]-N-(2-methylpropyl)piperidine-4-carboxamide; Homo sapiens [Pecic 2013]
- 1-[(2,4-dimethylphenyl)sulfonyl]-N-(4-fluorophenyl)piperidine-4-carboxamide; Homo sapiens [Pecic 2013]
- 1-[(2,4-dimethylphenyl)sulfonyl]-N-(4-hydroxyphenyl)piperidine-4-carboxamide; Homo sapiens [Pecic 2013]
- 1-[(2,4-dimethylphenyl)sulfonyl]-N-(4-methoxyphenyl)piperidine-4-carboxamide; Homo sapiens [Pecic 2013]
- 1-[(2,4-dimethylphenyl)sulfonyl]-N-(4-nitrophenyl)piperidine-4-carboxamide; Homo sapiens [Pecic 2013]
- 1-[(2,4-dimethylphenyl)sulfonyl]-N-(4-phenoxyphenyl)piperidine-4-carboxamide; Homo sapiens [Pecic 2013]
- 1-[(2,4-dimethylphenyl)sulfonyl]-N-(6-methoxy-1,3-benzodioxol-5-yl)piperidine-4-carboxamide; Homo sapiens [Pecic 2013]
- 1-[(2,4-dimethylphenyl)sulfonyl]-N-(isoquinolin-5-yl)piperidine-4-carboxamide; Homo sapiens [Pecic 2013]
- 1-[(2,4-dimethylphenyl)sulfonyl]-N-(naphthalen-2-yl)piperidine-4-carboxamide; Homo sapiens [Pecic 2013]
- 1-[(2,4-dimethylphenyl)sulfonyl]-N-(quinolin-3-yl)piperidine-4-carboxamide; Homo sapiens [Pecic 2013]
- 1-[(2,4-dimethylphenyl)sulfonyl]-N-(quinolin-6-yl)piperidine-4-carboxamide; Homo sapiens [Pecic 2013]
- 1-[(2,4-dimethylphenyl)sulfonyl]-N-(quinolin-8-yl)piperidine-4-carboxamide; Homo sapiens [Pecic 2013]
- 1-[(2,4-dimethylphenyl)sulfonyl]-N-(tricyclo[3.3.1.13,7]dec-1-yl)piperidine-4-carboxamide; Homo sapiens [Pecic 2013]
- 1-[(2,4-dimethylphenyl)sulfonyl]-N-[(1R,2S)-2-phenylcyclopropyl]piperidine-4-carboxamide; Homo sapiens [Pecic 2013]
- 1-[(2,4-dimethylphenyl)sulfonyl]-N-[3-(trifluoromethyl)phenyl]piperidine-4-carboxamide; Homo sapiens [Pecic 2013]

References:
[Wixtrom 1985] Wixtrom, R.N.; Hammock, B.D. Membrane-bound and soluble-fraction epoxide hydrolases (1985), Biochem. Pharmacol. Toxicol., 1, 1-93.
[Newman 2003] Newman, J.W.; Morisseau, C.; Harris, T.R.; Hammock, B.D. The soluble epoxide hydrolase encoded by EPXH2 is a bifunctional enzyme with novel lipid phosphate phosphatase activity (2003), Proc. Natl. Acad. Sci. USA, 100, 1558-1563.
[Morisseau 2005] Morisseau, C.; Hammock, B.D. Epoxide hydrolases: mechanisms, inhibitor designs, and biological roles (2005), Annu. Rev. Pharmacol. Toxicol., 45, 311-333.
[Morisseau 1998] Morisseau, C.; Du, G.; Newman, J.W.; Hammock, B.D. Mechanism of mammalian soluble epoxide hydrolase inhibition by chalcone oxide derivatives (1998), Arch. Biochem. Biophys., 356, 214-228.
[Dietze 1991] Dietze, E.C.; Kuwano, E.; Casa, J.; Hammock, B.D. Inhibition of cytosolic epoxide hydrolase by trans-3-phenylglycidols (1991), Biochem. Pharmacol., 42, 1163-1175.
[Dietze 1993b] Dietze, E.D.; Kuwano, E.; Hammock, B.D. The interaction of cytosolic epoxide hydrolase with chiral epoxides (1993), Int. J. Biochem., 25, 43-52.
[McElroy 2003] McElroy, N.R.; Jurs, P.C. QSAR and classification of murine and human soluble epoxide hydrolase inhibition by urea-like compounds (2003), J. Med. Chem., 46, 1066-1080.
[Wolf 2006] Wolf, N.M.; Morisseau, C.; Jones, P.D.; Hock, B.; Hammock, B.D. Development of a high-throughput screen for soluble epoxide hydrolase inhibition (2006), Anal. Biochem., 355, 71-80.
[Xie 2009] Xie, Y.; Liu, Y.; Gong, G.; Smith, D.H.; Yan, F.; Rinderspacher, A.; Feng, Y.; Zhu, Z.; Li, X.; Deng, S.X.; Branden, L.; Vidovi?, D.; Chung, C.; Schuerer, S.; Morisseau, C.; Hammock, B.D.; Landry, D.W. Discovery of potent non-urea inhibitors of soluble epoxide hydrolase (2009), Bioorg. Med. Chem. Lett., 19, 2354-2359.
[EnayetAllah 2008] EnayetAllah, A.E.; Luria, A.; Luo, B.; Tsai, H.J.; Sura, P.; Hammock, B.D.; Grant, D.F. Opposite regulation of cholesterol levels by the phosphatase and hydrolase domains of soluble epoxide hydrolase (2008), J. Biol. Chem., 283, 36592-36598.
[Revermann 2009] Revermann, M.; Barbosa-Sicard, E.; Dony, E.; Schermuly, R.T.; Morisseau, C.; Geisslinger, G.; Fleming, I.; Hammock, B.D.; Brandes, R.P. Inhibition of the soluble epoxide hydrolase attenuates monocrotaline-induced pulmonary hypertension in rats (2009), J. Hypertens., 27, 322-331.
[Shi 2008] Shi, D.H.; Xu, C.; Guo, B.X.; Wang, X.T.; Chen, Y.X.; Tan, R.X. Inhibition of soluble epoxide hydrolase by extracts derived from inflammation-treating Chinese medicinal herbs (2008), Phytother. Res., 22, 1264-1268.
[Ai 2009] Ai, D.; Pang, W.; Li, N.; Xu, M.; Jones, P.D.; Yang, J.; Zhang, Y.; Chiamvimonvat, N.; Shyy, J.Y.; Hammock, B.D.; Zhu, Y. Soluble epoxide hydrolase plays an essential role in angiotensin II-induced cardiac hypertrophy (2009), Proc. Natl. Acad. Sci. USA, 106, 564-569.
[Merkel 2010] Merkel, M.J.; Liu, L.; Cao, Z.; Packwood, W.; Young, J.; Alkayed, N.J.; Van Winkle, D.M. Inhibition of soluble epoxide hydrolase preserves cardiomyocytes: role of STAT3 signaling (2010), Am. J. Physiol. Heart Circ. Physiol., 298, H679-H687.
[Shen 2009a] Shen, H.C.; Ding, F.X.; Wang, S.; Xu, S.; Chen, H.S.; Tong, X.; Tong, V.; Mitra, K.; Kumar, S.; Zhang, X.; Chen, Y.; Zhou, G.; Pai, L.Y.; Alonso-Galicia, M.; Chen, X.; Zhang, B.; Tata, J.R.; Berger, J.P.; Colletti, S.L. Discovery of spirocyclic secondary amine-derived tertiary ureas as highly potent, selective and bioavailable soluble epoxide hydrolase inhibitors (2009), Bioorg. Med. Chem. Lett., 19, 3398-3404.
[Shen 2009c] Shen, H.C.; Ding, F.X.; Deng, Q.; Xu, S.; Tong, X.; Zhang, X.; Chen, Y.; Zhou, G.; Pai, L.Y.; Alonso-Galicia, M.; Roy, S.; Zhang, B.; Tata, J.R.; Berger, J.P.; Colletti, S.L. A strategy of employing aminoheterocycles as amide mimics to identify novel, potent and bioavailable soluble epoxide hydrolase inhibitors (2009), Bioorg. Med. Chem. Lett., 19, 5716-5721.
[Eldrup 2010] Eldrup, A.B.; Soleymanzadeh, F.; Farrow, N.A.; Kukulka, A.; De Lombaert, S. Optimization of piperidyl-ureas as inhibitors of soluble epoxide hydrolase (2010), Bioorg. Med. Chem. Lett., 20, 571-575.
[Keserue 2010] Keserue, B.; Barbosa-Sicard, E.; Schermuly, R.T.; Tanaka, H.; Hammock, B.D.; Weissmann, N.; Fisslthaler, B.; Fleming, I. Hypoxia-induced pulmonary hypertension: comparison of soluble epoxide hydrolase deletion vs. inhibition (2010), Cardiovasc. Res., 85, 232-240.
[Qiu 2011] Qiu, H.; Li, N.; Liu, J.Y.; Harris, T.R.; Hammock, B.D.; Chiamvimonvat, N. Soluble epoxide hydrolase inhibitors and heart failure (2011), Cardiovasc. Ther., 29, 99-111.
[Wang 2010] Wang, Y.X.; Ulu, A.; Zhang, L.N.; Hammock, B. Soluble epoxide hydrolase in atherosclerosis (2010), Curr. Atheroscler. Rep., 12, 174-183.
[Revermann 2010b] Revermann, M. Pharmacological inhibition of the soluble epoxide hydrolase-from mouse to man (2010), Curr. Opin. Pharmacol., 10, 173-178.
[Marino 2009] Marino, J.P. Soluble epoxide hydrolase, a target with multiple opportunities for cardiovascular drug discovery (2009), Curr. Top. Med. Chem., 9, 452-463.
[Tsai 2010] Tsai, H.J.; Hwang, S.H.; Morisseau, C.; Yang, J.; Jones, P.D.; Kasagami, T.; Kim, I.H.; Hammock, B.D. Pharmacokinetic screening of soluble epoxide hydrolase inhibitors in dogs (2010), Eur. J. Pharm. Sci., 40, 222-238.
[Falck 2009] Falck, J.; Kodela, R.; Manne, R.; Atcha, K.; Puli, N.; Dubasi, N.; Manthati, V.; Capdevila, J.; Yi, X.; Goldman, D.; Morisseau, C.; Hammock, B.; Campbell, W. 14,15-Epoxyeicosa-5,8,11-trienoic acid (14,15-EET) surrogates containing epoxide bioisosteres: Influence upon vascular relaxation and soluble epoxide hydrolase inhibition (2009), J. Med. Chem., 52, 5069-5075.
[Eldrup 2009] Eldrup, A.B.; Soleymanzadeh, F.; Taylor, S.J.; Muegge, I.; Farrow, N.A.; Joseph, D.; McKellop, K.; Man, C.C.; Kukulka, A.; De Lombaert, S. Structure-based optimization of arylamides as inhibitors of soluble epoxide hydrolase (2009), J. Med. Chem., 52, 5880-5895.
[Liu 2009b] Liu, J.Y.; Park, S.H.; Morisseau, C.; Hwang, S.H.; Hammock, B.D.; Weiss, R.H. Sorafenib has soluble epoxide hydrolase inhibitory activity, which contributes to its effect profile in vivo (2009), Mol. Cancer Ther., 8, 2193-2203.
[Imig 2009] Imig, J.D.; Hammock, B.D. Soluble epoxide hydrolase as a therapeutic target for cardiovascular diseases (2009), Nat. Rev. Drug Discov., 8, 794-805.
[Nishi 2010] Nishi, K.; Kim, I.H.; Ma, S.J. Expression of the human soluble epoxide hydrolase in Escherichia coli by auto-induction for the study of high-throughput inhibition assays (2010), Protein Expr. Purif., 69, 34-38.
[Xing 2011] Xing, L.; McDonald, J.J.; Kolodziej, S.A.; Kurumbail, R.G.; Williams, J.M.; Warren, C.J.; ONeal, J.M.; Skepner, J.E.; Roberds, S.L. Discovery of potent inhibitors of soluble epoxide hydrolase by combinatorial library design and structure-based virtual screening (2011), J. Med. Chem., 54, 1211-1222.
[Pecic 2013] Pecic, S.; Pakhomova, S.; Newcomer, M.E.; Morisseau, C.; Hammock, B.D.; Zhu, Z.; Rinderspacher, A.; Deng, S.X. Synthesis and structure-activity relationship of piperidine-derived non-urea soluble epoxide hydrolase inhibitors (2013), Bioorg. Med. Chem. Lett., 23, 417-421.
[Burmistrov 2014] Burmistrov, V.; Morisseau, C.; Lee, K.S.; Shihadih, D.S.; Harris, T.R.; Butov, G.M.; Hammock, B.D. Symmetric adamantyl-diureas as soluble epoxide hydrolase inhibitors (2014), Bioorg. Med. Chem. Lett., 24, 2193-2197.
[Kim 2014] Kim, I.H.; Lee, I.H.; Nishiwaki, H.; Hammock, B.D.; Nishi, K. Structure-activity relationships of substituted oxyoxalamides as inhibitors of the human soluble epoxide hydrolase (2014), Bioorg. Med. Chem., 22, 1163-1175.
[Amano 2014] Amano, Y.; Yamaguchi, T.; Tanabe, E. Structural insights into binding of inhibitors to soluble epoxide hydrolase gained by fragment screening and X-ray crystallography (2014), Bioorg. Med. Chem., 22, 2427-2434.
[la Buscato 2012] la Buscato, E.; Bloecher, R.; Lamers, C.; Klingler, F.M.; Hahn, S.; Steinhilber, D.; Schubert-Zsilavecz, M.; Proschak, E. Design and synthesis of dual modulators of soluble epoxide hydrolase and peroxisome proliferator-activated receptors (2012), J. Med. Chem., 55, 10771-10775.
[Lee 2014] Lee, K.S.; Liu, J.Y.; Wagner, K.M.; Pakhomova, S.; Dong, H.; Morisseau, C.; Fu, S.H.; Yang, J.; Wang, P.; Ulu, A.; Mate, C.A.; Nguyen, L.V.; Hwang, S.H.; Edin, M.L.; Mara, A.A.; Wulff, H.; Newcomer, M.E.; Zeldin, D.C.; Hammock, B.D. Optimized inhibitors of soluble epoxide hydrolase improve in vitro target residence time and in vivo efficacy (2014), J. Med. Chem., 57, 7016-7030.
[Lee 2017] Lee, K.S.; Henriksen, N.M.; Ng, C.J.; Yang, J.; Jia, W.; Morisseau, C.; Andaya, A.; Gilson, M.K.; Hammock, B.D. Probing the orientation of inhibitor and epoxy-eicosatrienoic acid binding in the active site of soluble epoxide hydrolase (2017), Arch. Biochem. Biophys., 613, 1-11 .
[Liu 2015] Liu, J.Y.; Tsai, H.J.; Morisseau, C.; Lango, J.; Hwang, S.H.; Watanabe, T.; Kim, I.H.; Hammock, B.D. In vitro and in vivo metabolism of N-adamantyl substituted urea-based soluble epoxide hydrolase inhibitors (2015), Biochem. Pharmacol., 98, 718-731 .
[Burmistrov 2018] Burmistrov, V.; Morisseau, C.; Harris, T.R.; Butov, G.; Hammock, B.D. Effects of adamantane alterations on soluble epoxide hydrolase inhibition potency, physical properties and metabolic stability (2018), Bioorg. Chem., 76, 510-527 .
[Amano 2015] Amano, Y.; Tanabe, E.; Yamaguchi, T. Identification of N-ethylmethylamine as a novel scaffold for inhibitors of soluble epoxide hydrolase by crystallographic fragment screening (2015), Bioorg. Med. Chem., 23, 2310-2317 .
[Takai 2015] Takai, K.; Chiyo, N.; Nakajima, T.; Nariai, T.; Ishikawa, C.; Nakatani, S.; Ikeno, A.; Yamamoto, S.; Sone, T. Three-dimensional rational approach to the discovery of potent substituted cyclopropyl urea soluble epoxide hydrolase inhibitors (2015), Bioorg. Med. Chem. Lett., 25, 1705-1708 .
[Gurung 2018] Gurung, A.B.; Mayengbam, B.; Bhattacharjee, A. Discovery of novel drug candidates for inhibition of soluble epoxide hydrolase of arachidonic acid cascade pathway implicated in atherosclerosis (2018), Comput. Biol. Chem., 74, 1-11 .
[Liu 2019] Liu, Z.B.; Sun, C.P.; Xu, J.X.; Morisseau, C.; Hammock, B.D.; Qiu, F. Phytochemical constituents from Scutellaria baicalensis in soluble epoxide hydrolase inhibition kinetics and interaction mechanism merged with simulations (2019), Int. J. Biol. Macromol., 133, 1187-1193 .
[Bloecher 2016] Bloecher, R.; Lamers, C.; Wittmann, S.K.; Merk, D.; Hartmann, M.; Weizel, L.; Diehl, O.; Brueggerhoff, A.; Boss, M.; Kaiser, A.; Schader, T.; Goebel, T.; Grundmann, M.; Angioni, C.; Heering, J.; Geisslinger, G.; Wurglics, M.; Kostenis, E.; Bruene, B.; Steinhilber, D.; Schubert-Zsilavecz, M.; Kahn, K.a.h.n.t. N-Benzylbenzamides a novel merged scaffold for orally available dual soluble epoxide hydrolase/peroxisome proliferator-activated receptor gamma modulators (2016), J. Med. Chem., 59, 61-81 .
[Meirer 2016] Meirer, K.; Glatzel, D.; Kretschmer, S.; Wittmann, S.K.; Hartmann, M.; Bloecher, R.; Angioni, C.; Geisslinger, G.; Steinhilber, D.; Hofmann, B.; Fuerst, R.; Proschak, E. Design, synthesis and cellular characterization of a dual inhibitor of 5-lipoxygenase and soluble epoxide hydrolase (2016), Molecules, 22, 45-54 .
[Abis 2019] Abis, G.; Charles, R.L.; Eaton, P.; Conte, M.R. Expression, purification, and characterisation of human soluble epoxide hydrolase (hsEH) and of its functional C-terminal domain (2019), Protein Expr. Purif., 153, 105-113 .
[Butov 2017a] Butov, G.; Burmistrov, V.; Danilov, D. Synthesis and properties of 1-(R-adamant-1-yl)-3-(1-propionylpiperidin-4-yl)ureas and 4-({4-[3-(R-adamant-1-yl)ureido]cyclohexyl}oxy)benzoic acids, efficient target-oriented human soluble epoxide hydrolase inhibitors (2017), Russ. Chem. Bull., 66, 1876-1880 .
[Butov 2017b] Butov, G.; Burmistrov, V.; D'yachenko, V. Synthesis and properties of symmetrical N,N-bis(R-adamantan-1-yl)ureas as target-oriented soluble epoxide hydrolase (sEH) inhibitors (2017), Russ. J. Org. Chem., 53, 977-980 .